2-methyl-4-nitroaniline
Rattus norvegicus, Comparative Toxicogenomics Database, MeSH C000730765

2-methyl-4-nitroaniline results in increased expression of protein:
- Gpt, Il1b, Il6, Tnf (PMID 38969027)

2-methyl-4-nitroaniline results in increased expression of mRNA:
- Ahr, Pparg (PMID 38969027)

2-methyl-4-nitroaniline results in decreased expression of protein:
- Alb (PMID 38969027)
